Endogenous estrogens—breast cancer and chemoprevention
Endogenous estrogens—breast cancer and chemoprevention. Beata Starek-Świechowicz, et al. Pharmacol Rep. 2021;73(6):1497-1512. PMC8599256, F2

Metabolic pathway of estrogens. 2-OHE1 2-hydroxyestrone, 4-OHE1 4-hydroxyestrone, 16α-OHE1 16α-hydroxyestrone, 2-OHE2 2-hydroxyestradiol, 4-OHE2 4-hydroxyestradiol, E3 estriol, 2-MeOE1 2-methoxyestrone, 4-MeOE1 4-methoxyestrone, 2-MeOE2 2-methoxyestradiol, 2-OH-3-MeOE2 2-hydroxy-3-methoxyestradiol, 4-MeOE2 4-methoxyestradiol, 17β-HSD 17β-hydroxysteroid dehydrogenases, COMT catechol–O–methyltransferase, GST glutathione S-transferase, CYP cytochrome P450, 1N3-Ade 1–N3–Adenine, 1-N7-Gua 1–N7–Guanine

Candidate Homo sapiens genes, from OCR of the figure and alias matching: CYP1A1, CYP1B1, CYP1A2, COMT
